D-2-hydroxyglutarate dehydrogenase, mitochondrial (gene D2HGDH, UniProt Q1JPD3, BMDBP00800)

Organism: Bos taurus
Type: enzyme
EC: 1.1.99.39
General function: Energy production and conversion
Specific function: Catalyzes the oxidation of D-2-hydroxyglutarate to alpha-ketoglutarate.

Reactions
Eicosanoyl-CoA + Dihydroxyacetone phosphate => DHAP(18:0) + Coenzyme A
DHAP(18:0) + Octadecanol => DHAP(18:0e) + Stearic acid

Associated metabolites
Oxoglutaric acid; D-2-Hydroxyglutaric acid; FAD